# STIL
Organism: Homo sapiens
Identifier: Q15468
Protein name: SCL-interrupting locus protein

Regulation collected from pathway and interaction resources:
1. PLK4 (Serine/threonine-protein kinase PLK4) acts on STIL [HINT, IntAct, PhosphoSite, REACH, RLIMS-P, Sparser; PMID 26188084, 28202467, 25342035, 26101219, 27112295, 33280275, 33402398]
2. PLK1 (Serine/threonine-protein kinase PLK1) acts on STIL [PhosphoSite, iPTMnet; PMID 27112295, 31115335]
3. CDK1 (Cyclin-dependent kinase 1) inhibits STIL [SIGNOR; PMID 27112295]
4. Signalling regulators without a cited paper, each activates STIL: PTCH1, SHH [Wang]
5. AR (Androgen receptor) regulates transcription of STIL [HTRIdb; PMID 20610535]
6. STAT6 (Signal transducer and activator of transcription 6) regulates transcription of STIL [PAZAR; PMID 21828071]
7. Phosphorylation at Ser428 by PLK4 [PhosphoSite, REACH, Sparser; PMID 33280275, 33402398]
8. Phosphorylation at Ser1108 by PLK1 [PhosphoSite]
9. Phosphorylation at Ser1116 by PLK4 [PhosphoSite, REACH, RLIMS-P, Sparser; PMID 25342035, 26101219, 27112295, 33280275]; PLK1 [PhosphoSite]
10. Binding partners, no direction known: CPAP [DIP, IntAct, Lit-BM-17; PMID 24076405, 22020124, 26638075]

Intercellular roles and location: intracellular